beta-glucuronosyltransferase
KEGG ortholog K20891
Symbol: GLCAT14
EC: 2.4.1.-

Functional classification:
  KEGG Orthology (KO) > Brite Hierarchies > Protein families: metabolism > Glycosyltransferases
  Glycosyltransferases > Polysaccharide > Structural polysaccharide

Genes in model organisms:
  Arabidopsis thaliana (thale cress): AT2G37585, AT5G15050, AT5G39990
  Oryza sativa japonica (Japanese rice): 4332417, 4333784, 4341461, 4352919

Cross-references:
  GO: 0015020
  CAZy: GT14

References:
  Knoch E et al. A beta-glucuronosyltransferase from Arabidopsis thaliana involved in biosynthesis of type II arabinogalactan has a role in cell elongation during seedling growth. Plant J 76:1016-29 (2013) doi:10.1111/tpj.12353
  Dilokpimol A and Geshi N. Arabidopsis thaliana glucuronosyltransferase in family GT14. Plant Signal Behav 9:e28891 (2014) doi:10.4161/psb.28891
